Germacradienol (cpd14864) in ModelSEED biochemistry

formula C15H26O, charge 0, mass 222.0; SMILES C/C1=C\CC[C@H](C)/C=C/[C@H](C(C)(C)O)CC1; InChIKey ZVZPKUXZGROCDB-IFRRKGDKSA-N

Synonyms: (1E,4S,5E,7R)-Germacra-1(10),5-dien-11-ol; (1E,4S,5E,7R)-germacra-1(10),5-dien-11-ol; (4S,7R)-germacra-1(10)E,5E-diene-11-ol; 2-[(1R,2E,4S,7E)-4,8-dimethylcyclodeca-2,7-dien-1-yl]propan-2-ol

KEGG C16143; MetaCyc CPD-10159; ChEBI 46734

Formed in:
- H2O + Farnesyldiphosphate => PPi + Germacradienol (rxn07462, EC 4.2.3.22)
- Acetone + Geosmin => H2O + Germacradienol (rxn16329, EC 4.1.99.16)
Consumed in:
- Germacradienol <=> Acetone + (1S,4aS,8aS)-1,4a-dimethyl-1,2,3,4,4a,5,6,8a-octahydronaphthalene (rxn25599, EC 4.1.99.16)